ATP-dependent RNA helicase DDX19A (gene DDX19A, UniProt Q9NUU7, HMDBP11656, locus 16q22.1); also called DDX19-like protein, DEAD box protein 19A

Organism: Homo sapiens
EC: 3.6.4.13
Specific function: ATP-dependent RNA helicase involved in mRNA export from the nucleus. Rather than unwinding RNA duplexes, DDX19 functions as a remodeler of ribonucleoprotein particles, whereby proteins bound to nuclear mRNA are dissociated and replaced by cytoplasmic mRNA binding proteins (By similarity).

Associated metabolites:
Adenosine triphosphate; Water; ADP; Phosphate

Gene Ontology:
Biological process: mRNA transport; protein transport
Cellular component: nuclear pore; cytoplasm; nuclear membrane
Molecular function: ATP-dependent helicase activity; RNA binding; ATP binding